# CNBP
Type: protein
Organism: Homo sapiens
Identifier: P62633
Protein name: CCHC-type zinc finger nucleic acid binding protein

Curated causal relations that act on it:
PRMT1 (Protein arginine N-methyltransferase 1) down-regulates CNBP by methylation at Arg27 (PTGGGRGrGMRSRGR), Arg25 (ECPTGGGrGRGMRSR).
  Evidence (PMID 24726729; Homo sapiens): Cnbp interacts with protein arginine methyltransferase prmt1 / r25 or r27 appear to be the major methylation sites in cnbp /arginine methylation of cnbp impedes rna binding